Regulon: LexA regulon
Species: Shewanella amazonensis SB2B
Database: RegPrecise 3
Biological process: SOS response
Effector: DNA damage
Regulator family: LexA
Regulator locus tag: Sama_3481
Regulog: LexA - Shewanellaceae
Regulator type: Transcription factor
Regulation mode: repressor
Size: 18 genes in 11 operons
Method: comparative genomics reconstruction; positions are relative to the first gene's start codon

Regulated operons:
Operon lexA-sulA
  Sites: TACTGTATATACTGACAGTA at -45 (score 5.6); AACTGTATAGAAAAACAGGA at -26 (score 5)
  lexA (Sama_3481): SOS-response repressor and protease LexA (EC 3.4.21.88)
  sulA (Sama_3482): Cell division inhibitor sulA
Operon dinG-SO1818-SO1817
  Site: CACTGTTATTATGTACAGCA at -42 (score 5.4)
  dinG (Sama_1249): ATP-dependent helicase DinG/Rad3
  SO1818 (Sama_1248): protein of unknown function DUF81
  SO1817 (Sama_1247): Primosomal replication protein N prime-like protein
Operon topB
  Site: TACTGTAAATTCATCCAGTG at 29 (score 5.3)
  topB (Sama_2145): DNA topoisomerase III (EC 5.99.1.2)
Operon recG
  Site: ATATGTATAAATTCACAGTA at -36 (score 4.4)
  recG (Sama_3375): ATP-dependent DNA helicase RecG (EC 3.6.1.-)
Operon recA-recX
  Site: TACTGTATGATTGTACAGTA at -115 (score 5.6)
  recA (Sama_1046): Recombinase A
  recX (Sama_1047): Regulatory protein RecX
Operon recN
  Sites: TACTGTACAAAAAATCAGTA at -73 (score 5.4); TACTGTGTATCAATACAGTA at -51 (score 5.3)
  recN (Sama_1026): DNA repair protein RecN
Operon yebG-yebR
  Site: CACTGTATAAATAAACAGTG at -31 (score 5.8)
  yebG (Sama_1582): SOS regulon DNA damage-inducible protein
  yebR (Sama_1583): COG1956, GAF domain-containing protein
Operon dinB
  Site: TACTGTTTTTATATACAGTA at -36 (score 6.1)
  dinB (Sama_2527): DNA polymerase IV (EC 2.7.7.7)
Operon imuA-imuB-dnaE2
  Site: TACTGTATAAATATACAGTT at -66 (score 5.9)
  imuA (Sama_1865): Predicted RecA/RadA recombinase
  imuB (Sama_1864): DNA polymerase-like protein PA0670
  dnaE2 (Sama_1863): DNA polymerase III alpha subunit (EC 2.7.7.7)
Operon xerD
  Site: TACTGTTTTTATATACAGTT at -38 (score 5.9)
  xerD (Sama_1355): Site-specific recombinase XerD
Operon xerD
  Site: CACTGTACGTACATACAGTT at -34 (score 5.4)
  xerD (Sama_1633): Site-specific recombinase XerD
